SynGO synapse annotation of Rims4
Organism: Rattus norvegicus
Type: Gene Ontology causal activity model
Rationale: This study uses two methods to describe the subcellular localization of RIM4gamma. -Using subcellular fractionation based on synaptosomes, RIM4gamma was detected in a triton-insoluble fraction. This fraction is enriched in pre-and postsynaptic densities. (Figure 2A). -In confocal microscopy, RIM4gamma was present in dendrites, with some overlap with the synaptic markers synapsin and PSD95 (figure 2C-E). Neither experiment has sufficient resolution to discriminate between pre- and postsynaptic localization. The antibody used was verified using RNA knockdown and western blot analysis (Figure 3A).. Experimental description: The studies were performed on brains of Wistar rats of either sex (Charles River).
Gene products: Rims4

Annotated activities:
1. activity of Rims4 [PMID 23303958]
   occurs in: synapse (part of glutamatergic synapse (part of brain)) [PMID 23303958]

2. activity of Rims4 [PMID 23303958]
   occurs in: synapse (part of glutamatergic synapse (part of hippocampal formation)) [PMID 23303958]